# Lipoic Acid Metabolism (SMP0002398, PW002499)

Organism: Saccharomyces cerevisiae
Category: Metabolite Pathway / Metabolic

## Summary
The lipoic acid metabolism involves the metabolism of octanoyl-acp by reacting with a sulfur donor and a S-adenosylmethionine through a lipoic acid synthetase resulting in the release of L-methionine, deoxyadenosine and lipoyl-ACP. Lipoyl-ACP reacts with an apoprotein through a through a lipoyl(octanoyl) transferase resulting in the release of an ACP and a protein N6-(lypoyl)lysine. Octanoyl-acp can also interact with a apoprotein through a lipoyl(octanoyl) transferase resulting in the release of an ACP and a protein N6-(octanoyl)lysine. Protein N6-(octanoyl) lysine reacts with sulfur donor and a S-adenosylmethionine through a lipoic acid synthetase resulting in the release of L-methionine, deoxyadenosine and Protein N6(lipoyl) lysine.

## Steps
1. Octanoyl-[acyl-carrier protein] + apoprotein => Protein N6-(octanoyl)lysine + [ACP]; catalysed by lipoyl(octanoyl) transferase (LIP2)
2. Protein N6-(octanoyl)lysine + 2 a sulfur donor + 2 S-Adenosylmethionine => Protein N6-(lipoyl)lysine + 2 Deoxyadenosine + 2 L-Methionine; catalysed by lipoic acid synthetase (LIP5)
3. lipoate + Adenosine triphosphate => Lipoyl-AMP + Pyrophosphate; catalysed by putative lipoate--protein ligase (AIM22); EC 2.7.7.63
4. Lipoyl-AMP + apoprotein => Protein N6-(lipoyl)lysine + Adenosine monophosphate; catalysed by putative lipoate--protein ligase (AIM22)
5. a sulfur donor + Octanoyl-[acyl-carrier protein] + S-Adenosylmethionine => Deoxyadenosine + Lipoyl-ACP + L-Methionine; catalysed by lipoic acid synthetase (LIP5); EC 2.8.1.8
6. Lipoyl-ACP + apoprotein => Protein N6-(lipoyl)lysine + [ACP]; catalysed by lipoyl(octanoyl) transferase (LIP2); EC 2.3.1.181

## Proteins
Lipoyl-ACP; [ACP]; Octanoyl-[acyl-carrier protein]; Protein N6-(octanoyl)lysine; Protein N6-(lipoyl)lysine; putative lipoate--protein ligase (AIM22, P47051); lipoic acid synthetase (LIP5, P32875); lipoyl(octanoyl) transferase (LIP2, Q06005); apoprotein; a sulfur donor

## Metabolites
Adenosine monophosphate; Adenosine triphosphate; Deoxyadenosine; L-Methionine; Lipoyl-AMP; Pyrophosphate; S-Adenosylmethionine; lipoate

## References
PMID 26476454, PMID 10592173, PMID 8641269, PMID 24374639, PMID 17322287, PMID 9169871, PMID 14562106, PMID 8349643, PMID 9169874